CHF 4056
Rattus norvegicus, Comparative Toxicogenomics Database, MeSH C450419

CHF 4056 affects the expression of protein:
- Bglap (PMID 11861784)
